lorcaserin
organism not stated, Comparative Toxicogenomics Database, MeSH C506658

Interactions in context:
- lorcaserin binds to and results in increased activity of HTR2C protein (PMID 22011982)
